Organism: Streptococcus mutans UA159
Source: RegPrecise 3
Regulator type: Transcription factor
Regulation mode: repressor
Size: 3 genes in 3 operons
Method: comparative genomics reconstruction; positions are relative to the first gene's start codon

Regulated operons:
- nagB. Sites: AAATTGGTCTATACCTTATA at -50 (score 6); CTATTTGTATAGACCGATTA at -30 (score 4.7). Genes: nagB (SMU.636): Glucosamine-6-phosphate deaminase (EC 3.5.99.6).
- nagA. Site: AATTTGGTATATACCATTTA at -43 (score 6.4). Genes: nagA (SMU.435): N-acetylglucosamine-6-phosphate deacetylase (EC 3.5.1.25).
- glmS. Sites: CAAAAAGACTATACCAATTT at -148 (score 5.4); TTATTAGACTATACCAATTA at -71 (score 5.8). Genes: glmS (SMU.1187): Glucosamine--fructose-6-phosphate aminotransferase [isomerizing] (EC 2.6.1.16).

Regulon: NagR regulon
Biological process: N-acetylglucosamine utilization
Effector: N-acetylglucosamine-6-phosphate
Regulator family: GntR/Others
Regulator locus tag: SMU.1065c
Regulog: NagR - Streptococcaceae
